1-Methyl-4-phenyl-1,2,3,6-tetrahydropyridine (part 1 of 8)
Mus musculus, Comparative Toxicogenomics Database, MeSH D015632

1-Methyl-4-phenyl-1,2,3,6-tetrahydropyridine results in increased expression of mRNA:
- Actr1a, Adgrl1, Akr1a1, Apex1, Atrn, Bap1, Bnip3, C1ra, C1s1, Casp12, Casp9, Cbx5, Ccnb1, Ccnd2, Ccnf, Ccnl2, Cd44, Cd9, Cdc42, Cetn3, Cib1, Ckmt1, Cnn2, Col1a1, Col6a1, Ctsb, Ctsl, Dnaja1, Dnajb9, Dpp4, Eef1a1, Eef2, Efnb3, Eif5, Ern1, Erp44, Gab1, Gale, Gata6, Gmfb, Golt1b, Gprc5c, Gpx3, Grid2, Gsta4, Gstm6, Hells, Hint1, Hipk1, Hnrnpc, Hsp90aa1, Hspe1, Il4ra, Irak1, Jmjd6, Klf4, Maoa, Map2k7, Map3k12, Mapk1, Mmp7, Mrpl9, Mt2, Mtch1, Mtf2, Nsf, Nupr1, P3h3, Pak2, Park7, Pfdn1, Pidd1, Pigc, Pin1, Pip5k1c, Plaa, Pnpla8, Ppp2r3c, Prdx3, Psmg2, Pycard, Rab2a, Rad1, Rad50, Rasa3, Rbbp5, Rpl5, Rspo3, Sap18, Senp6, Septin7, Sfpq, Smad1, Smpd3, Sncg, Stip1, Stx4a, Syt4, Tfrc, Tirap, Tnk2, Tph2, Tpp2, Tsc22d1, Ubb, Vps41, Wbp4 (PMID 20230807)
- Arpp21, Cyp2c23, Dlx5, Lrrc10b, Mup11, Mup12, Mup13, Mup18, Mup19, Mup8, Ttr, Zfp326 (PMID 29627306)
- Bdnf, Casp1, Casp3, Cdk5r2, Cdkn2d, Cflar, Mapt, Sncaip (PMID 15329391)
- Hotair, Il1b, Il6, Nlrp3 (PMID 32968928)
- Ccl2, Cd68, Tnf (PMID 22746536)
- Miat, Tgfb1, Tgfbr1 (PMID 34967706)
- Mir138-1, Mir674, Sp3 (PMID 29071302)
- Nos2, Ptgs2 (PMID 33035625)
- Prkn, Uchl1 (PMID 22342763)
- Acp5 (PMID 30529163)
- LINC00943 (PMID 34427876)
- Mir210 (PMID 29030221)
- Neat1 (PMID 29575151)
- Snca (PMID 19857570)
- Snhg1 (PMID 29217406)

1-Methyl-4-phenyl-1,2,3,6-tetrahydropyridine results in decreased expression of mRNA:
- Acaa2, Adcy7, Adnp, Aldh1a1, Api5, Arf1, Arf3, Aspm, Atp6v0a4, Atp6v0c, Atp6v1b2, Atp9a, Bcl2l10, Calm1, Cd151, Cdh11, Clca2, Clstn1, Coq8a, Cox7a2l, Cox7c, Cst3, Cyp11a1, Dcxr, Ecm1, Efna1, Egr1, Eif2b4, Eif4e, Eno1, Etfa, Ezr, Fbxl12, Fyn, Gapdh, Gclc, Ghitm, Gnai2, Hba-a1, Hnrnpc, Hras, Irx3, Itm2b, Kat6b, Kif3b, Lpar4, Mc2r, Me1, Mrpl10, Mrpl20, Ndufb5, Ndufs4, Ngb, Npl, Pdia6, Phb1, Phtf1, Ppm1b, Prkab1, Psmc2, Psmc5, Ps-modr4, Rab7, Rbbp4, Rgs2, Rpl26, Smad3, Srp9, Syngr2, Timp3, Ubc, Ube2d2a, Uros, Vps28 (PMID 20230807)
- Ache, Capzb, Cdk5r1, Glg1, Gtf2i, Kif1a, Kif1b, Kif5a, Kifc2, Map2, Mark2, Nsf, Pdcd6ip, Pura, Rangap1, Rasa1, Slc26a3, Slc6a3, Srpk2, Syn3, Syngr1, Syngr3, Syt10, Syt4, Th, Uchl1, Ywhag (PMID 15329391)
- Atp6v1e2, Egr2, Fgf2, Gspt2, Pias1, Socs3, Stat3 (PMID 28801915)
- Mir300, Mir3084-1, Mir330, Mir380, Mir503 (PMID 29071302)
- Pfkfb3, Pou4f2, Sgo1, Sox14, Tal1 (PMID 29627306)
- Cnr1, Cnr2, Pink1, Prkn (PMID 28978077)
- Bglap, Col1a1, Runx2 (PMID 30529163)
- Bdnf, Gdnf (PMID 23747572)
- Eno2, Ppargc1a (PMID 30236862)
- Gap43, Ncam1 (PMID 23933227)
- Mir221, Nfe2l2 (PMID 34967706)
- Cyp2d22 (PMID 19594327)
- Fmc1 (PMID 29371327)
- Mir142 (PMID 34427876)
- Mir153 (PMID 31907031)
- Mir15b (PMID 29217406)
- Slc18a2 (PMID 16011487)

1-Methyl-4-phenyl-1,2,3,6-tetrahydropyridine results in increased expression of protein:
- Ccl2, Ccr2, Icam1, Il2, Il4, Kit, Pecam1, Slc6a3, Tgfb1, Tgm2, Th, Vcam1 (PMID 30195017)
- Atp5f1b, Dlst, Eno1, Eno2, Idh3a, Tuba1a (PMID 23562983)
- Casp3, Gsta4, Mt3, Nos2, Trp53 (PMID 23933227)
- Casp1, Keap1, Nlrp3, Pycard (PMID 38016618)
- Ddit3, Ern1, Hspa5, Traf2 (PMID 24140863)
- Hmox1, Sod2 (PMID 19679656)
- Il1b, Tnf (PMID 12626429)
- Il6, Ptgs2 (PMID 24995576)
- Prkn, Uchl1 (PMID 22342763)
- Rela, Tlr4 (PMID 34808223)
- Acsl4 (PMID 36435477)
- Aif1 (PMID 28185818)
- Bad (PMID 23911879)
- Bax (PMID 24095822)
- Fosb (PMID 27566062)
- Gfap (PMID 19199078)
- Grin1 (PMID 28092019)
- Iba1 (PMID 38629493)
- Il17a (PMID 31351185)
- Kpna4 (PMID 34427876)
- Lrrk2 (PMID 32968928)
- Maob (PMID 24103762)
- Nos1 (PMID 17555550)
- Pin1 (PMID 23754278)
- Pten (PMID 31907031)
- Sirt2 (PMID 27235848)
- Slc30a10 (PMID 28688763)
- Snca (PMID 23747572)
- Tgfbr1 (PMID 34967706)
- Tigar (PMID 33359019)
- Trpm2 (PMID 27957685)

1-Methyl-4-phenyl-1,2,3,6-tetrahydropyridine results in decreased expression of protein:
- Cox5a, Dpysl2, Prdx2, Prdx3, Septin5, Sod2, Stmn1 (PMID 23562983)
- Dhfr, Gch1, Gclm, Nos1 (PMID 31187328)
- Bdnf, Gdnf, Slc18a2 (PMID 23747572)
- Chrna4, Chrna6, Cyp2d22 (PMID 19594327)
- Cnr1, Cnr2, Pink1 (PMID 28978077)
- Igf1, Ocln, Tjp1 (PMID 31351185)
- Cat, Keap1 (PMID 33368846)
- Fth1, Gpx4 (PMID 36435477)
- Nrf1, Tfam (PMID 21856379)
- Prkn, Uchl1 (PMID 23643664)
- Abcg2 (PMID 19732497)
- Bcl2 (PMID 23911879)
- Fmc1 (PMID 29371327)
- Gap43 (PMID 23933227)
- Hmox1 (PMID 38016618)
- Lamp1 (PMID 33359019)
- Mta1 (PMID 27044752)
- Nfe2l2 (PMID 24991814)
- Ret (PMID 17555550)
- Slc40a1 (PMID 19679656)
- Slc6a3 (PMID 15329391)
- Th (PMID 16725203)
- Txn1 (PMID 24140863)
- Txn1 (PMID 28082123)

1-Methyl-4-phenyl-1,2,3,6-tetrahydropyridine results in increased phosphorylation of protein:
- Creb1, Srf (PMID 27566062)
- Map3k5 (PMID 28939911)
- Nfkbia (PMID 38629493)
- Rela (PMID 37741537)

1-Methyl-4-phenyl-1,2,3,6-tetrahydropyridine results in increased activity of protein:
- Maob, Tgm2 (PMID 30195017)
- Casp3 (PMID 20133810)
- Nos2 (PMID 12626429)

1-Methyl-4-phenyl-1,2,3,6-tetrahydropyridine results in decreased activity of protein:
- Slc18a2, Slc6a3 (PMID 16011487)
- Ache (PMID 30529163)

1-Methyl-4-phenyl-1,2,3,6-tetrahydropyridine results in increased cleavage of protein:
- Casp3, Casp9 (PMID 23201480)
- Casp12 (PMID 24140863)

1-Methyl-4-phenyl-1,2,3,6-tetrahydropyridine affects the phosphorylation of protein:
- Eif2a, Eif2ak2, Mtor (PMID 20382208)

1-Methyl-4-phenyl-1,2,3,6-tetrahydropyridine results in decreased phosphorylation of protein:
- Akt1 (PMID 21856379)
- Gsk3b (PMID 22891246)

1-Methyl-4-phenyl-1,2,3,6-tetrahydropyridine results in decreased expression of:
- Slc6a3 (PMID 24995576)
- Th (PMID 25447324)

1-Methyl-4-phenyl-1,2,3,6-tetrahydropyridine affects the expression of mRNA:
- Tnfrsf11b, Tnfsf11 (PMID 30529163)

1-Methyl-4-phenyl-1,2,3,6-tetrahydropyridine results in increased expression of protein alternative form:
- Fosb (PMID 27566062)

1-Methyl-4-phenyl-1,2,3,6-tetrahydropyridine results in decreased expression of mRNA alternative form:
- Ppargc1a (PMID 30236862)

1-Methyl-4-phenyl-1,2,3,6-tetrahydropyridine affects the expression of protein:
- Sh3kbp1 (PMID 18535749)

1-Methyl-4-phenyl-1,2,3,6-tetrahydropyridine affects the localization of protein:
- Slc1a1 (PMID 18093171)

1-Methyl-4-phenyl-1,2,3,6-tetrahydropyridine affects the metabolism of protein:
- Slc1a1 (PMID 18093171)

1-Methyl-4-phenyl-1,2,3,6-tetrahydropyridine results in increased expression of mRNA alternative form:
- Snca (PMID 19857570)

Interactions in context:
- [Nicotine co-treated with 1-Methyl-4-phenyl-1,2,3,6-tetrahydropyridine] results in decreased expression of ACAA2 mRNA (PMID 20230807)
- Nicotine promotes the reaction [1-Methyl-4-phenyl-1,2,3,6-tetrahydropyridine results in decreased expression of ACAA2 mRNA] (PMID 20230807)
- ACHE protein affects the reaction [1-Methyl-4-phenyl-1,2,3,6-tetrahydropyridine results in increased cleavage of CASP3 protein] (PMID 23201480)
- ACHE protein affects the reaction [1-Methyl-4-phenyl-1,2,3,6-tetrahydropyridine results in increased cleavage of CASP9 protein] (PMID 23201480)
- ACHE protein affects the susceptibility to 1-Methyl-4-phenyl-1,2,3,6-tetrahydropyridine (PMID 23201480)
- 3-Hydroxybutyric Acid inhibits the reaction [1-Methyl-4-phenyl-1,2,3,6-tetrahydropyridine results in increased expression of ACSL4 protein] (PMID 36435477)
- ferrostatin-1 inhibits the reaction [1-Methyl-4-phenyl-1,2,3,6-tetrahydropyridine results in increased expression of ACSL4 protein] (PMID 36435477)
- [Caffeine co-treated with 1-Methyl-4-phenyl-1,2,3,6-tetrahydropyridine] results in increased expression of ACTR1A mRNA (PMID 20230807)
- Caffeine promotes the reaction [1-Methyl-4-phenyl-1,2,3,6-tetrahydropyridine results in increased expression of ACTR1A mRNA] (PMID 20230807)
- [Nicotine co-treated with 1-Methyl-4-phenyl-1,2,3,6-tetrahydropyridine] results in increased expression of ACTR1A mRNA (PMID 20230807)
- Nicotine inhibits the reaction [1-Methyl-4-phenyl-1,2,3,6-tetrahydropyridine results in increased expression of ACTR1A mRNA] (PMID 20230807)
- [Caffeine co-treated with 1-Methyl-4-phenyl-1,2,3,6-tetrahydropyridine] results in increased expression of ADCY7 mRNA (PMID 20230807)
- Caffeine inhibits the reaction [1-Methyl-4-phenyl-1,2,3,6-tetrahydropyridine results in decreased expression of ADCY7 mRNA] (PMID 20230807)
- [Nicotine co-treated with 1-Methyl-4-phenyl-1,2,3,6-tetrahydropyridine] results in decreased expression of ADCY7 mRNA (PMID 20230807)
- Nicotine inhibits the reaction [1-Methyl-4-phenyl-1,2,3,6-tetrahydropyridine results in decreased expression of ADCY7 mRNA] (PMID 20230807)
- [Caffeine co-treated with 1-Methyl-4-phenyl-1,2,3,6-tetrahydropyridine] results in increased expression of ADGRL1 mRNA (PMID 20230807)
- Caffeine promotes the reaction [1-Methyl-4-phenyl-1,2,3,6-tetrahydropyridine results in increased expression of ADGRL1 mRNA] (PMID 20230807)
- [Nicotine co-treated with 1-Methyl-4-phenyl-1,2,3,6-tetrahydropyridine] results in increased expression of ADGRL1 mRNA (PMID 20230807)
- Nicotine promotes the reaction [1-Methyl-4-phenyl-1,2,3,6-tetrahydropyridine results in increased expression of ADGRL1 mRNA] (PMID 20230807)
- [Nicotine co-treated with 1-Methyl-4-phenyl-1,2,3,6-tetrahydropyridine] results in increased expression of ADNP mRNA (PMID 20230807)
- Nicotine inhibits the reaction [1-Methyl-4-phenyl-1,2,3,6-tetrahydropyridine results in decreased expression of ADNP mRNA] (PMID 20230807)
- amentoflavone inhibits the reaction [1-Methyl-4-phenyl-1,2,3,6-tetrahydropyridine results in increased expression of AIF1 protein] (PMID 28185818)
- baicalin inhibits the reaction [1-Methyl-4-phenyl-1,2,3,6-tetrahydropyridine results in increased expression of AIF1 protein] (PMID 38016618)
- benserazide, levodopa drug combination inhibits the reaction [1-Methyl-4-phenyl-1,2,3,6-tetrahydropyridine results in increased expression of AIF1 protein] (PMID 28185818)
- sophoricoside inhibits the reaction [1-Methyl-4-phenyl-1,2,3,6-tetrahydropyridine results in increased expression of AIF1 protein] (PMID 37741537)
- [Caffeine co-treated with 1-Methyl-4-phenyl-1,2,3,6-tetrahydropyridine] results in increased expression of AKR1A1 mRNA (PMID 20230807)
- Caffeine inhibits the reaction [1-Methyl-4-phenyl-1,2,3,6-tetrahydropyridine results in increased expression of AKR1A1 mRNA] (PMID 20230807)
- [Nicotine co-treated with 1-Methyl-4-phenyl-1,2,3,6-tetrahydropyridine] results in decreased expression of AKR1A1 mRNA (PMID 20230807)
- Nicotine inhibits the reaction [1-Methyl-4-phenyl-1,2,3,6-tetrahydropyridine results in increased expression of AKR1A1 mRNA] (PMID 20230807)
- AM 1241 inhibits the reaction [1-Methyl-4-phenyl-1,2,3,6-tetrahydropyridine results in decreased phosphorylation of AKT1 protein] (PMID 28978077)
- bis(3)-cognitin inhibits the reaction [1-Methyl-4-phenyl-1,2,3,6-tetrahydropyridine results in decreased phosphorylation of AKT1 protein] (PMID 22891246)
- [Caffeine co-treated with 1-Methyl-4-phenyl-1,2,3,6-tetrahydropyridine] results in decreased expression of ALDH1A1 mRNA (PMID 20230807)
- Caffeine inhibits the reaction [1-Methyl-4-phenyl-1,2,3,6-tetrahydropyridine results in decreased expression of ALDH1A1 mRNA] (PMID 20230807)
- [Nicotine co-treated with 1-Methyl-4-phenyl-1,2,3,6-tetrahydropyridine] results in decreased expression of ALDH1A1 mRNA (PMID 20230807)
- Nicotine inhibits the reaction [1-Methyl-4-phenyl-1,2,3,6-tetrahydropyridine results in decreased expression of ALDH1A1 mRNA] (PMID 20230807)
- [Caffeine co-treated with 1-Methyl-4-phenyl-1,2,3,6-tetrahydropyridine] results in increased expression of APEX1 mRNA (PMID 20230807)
- Caffeine inhibits the reaction [1-Methyl-4-phenyl-1,2,3,6-tetrahydropyridine results in increased expression of APEX1 mRNA] (PMID 20230807)
- [Nicotine co-treated with 1-Methyl-4-phenyl-1,2,3,6-tetrahydropyridine] results in increased expression of APEX1 mRNA (PMID 20230807)
- Nicotine inhibits the reaction [1-Methyl-4-phenyl-1,2,3,6-tetrahydropyridine results in increased expression of APEX1 mRNA] (PMID 20230807)
- [Nicotine co-treated with 1-Methyl-4-phenyl-1,2,3,6-tetrahydropyridine] results in decreased expression of API5 mRNA (PMID 20230807)
- Nicotine inhibits the reaction [1-Methyl-4-phenyl-1,2,3,6-tetrahydropyridine results in decreased expression of API5 mRNA] (PMID 20230807)
- [Caffeine co-treated with 1-Methyl-4-phenyl-1,2,3,6-tetrahydropyridine] results in increased expression of ARF1 mRNA (PMID 20230807)
- Caffeine inhibits the reaction [1-Methyl-4-phenyl-1,2,3,6-tetrahydropyridine results in decreased expression of ARF1 mRNA] (PMID 20230807)
- [Nicotine co-treated with 1-Methyl-4-phenyl-1,2,3,6-tetrahydropyridine] results in decreased expression of ARF1 mRNA (PMID 20230807)
- Nicotine inhibits the reaction [1-Methyl-4-phenyl-1,2,3,6-tetrahydropyridine results in decreased expression of ARF1 mRNA] (PMID 20230807)
- [Nicotine co-treated with 1-Methyl-4-phenyl-1,2,3,6-tetrahydropyridine] results in decreased expression of ARF3 mRNA (PMID 20230807)
- Nicotine inhibits the reaction [1-Methyl-4-phenyl-1,2,3,6-tetrahydropyridine results in decreased expression of ARF3 mRNA] (PMID 20230807)
- [Nicotine co-treated with 1-Methyl-4-phenyl-1,2,3,6-tetrahydropyridine] results in decreased expression of ASPM mRNA (PMID 20230807)
- Nicotine inhibits the reaction [1-Methyl-4-phenyl-1,2,3,6-tetrahydropyridine results in decreased expression of ASPM mRNA] (PMID 20230807)
- Levodopa inhibits the reaction [1-Methyl-4-phenyl-1,2,3,6-tetrahydropyridine results in increased expression of ATP5F1B protein] (PMID 23562983)
- [Nicotine co-treated with 1-Methyl-4-phenyl-1,2,3,6-tetrahydropyridine] results in decreased expression of ATP6V0A4 mRNA (PMID 20230807)
- Nicotine inhibits the reaction [1-Methyl-4-phenyl-1,2,3,6-tetrahydropyridine results in decreased expression of ATP6V0A4 mRNA] (PMID 20230807)
- [Caffeine co-treated with 1-Methyl-4-phenyl-1,2,3,6-tetrahydropyridine] results in increased expression of ATP6V0C mRNA (PMID 20230807)
- Caffeine inhibits the reaction [1-Methyl-4-phenyl-1,2,3,6-tetrahydropyridine results in decreased expression of ATP6V0C mRNA] (PMID 20230807)
- [Caffeine co-treated with 1-Methyl-4-phenyl-1,2,3,6-tetrahydropyridine] results in increased expression of ATP6V1B2 mRNA (PMID 20230807)
- Caffeine inhibits the reaction [1-Methyl-4-phenyl-1,2,3,6-tetrahydropyridine results in decreased expression of ATP6V1B2 mRNA] (PMID 20230807)
- [Nicotine co-treated with 1-Methyl-4-phenyl-1,2,3,6-tetrahydropyridine] results in decreased expression of ATP9A mRNA (PMID 20230807)
- Nicotine inhibits the reaction [1-Methyl-4-phenyl-1,2,3,6-tetrahydropyridine results in decreased expression of ATP9A mRNA] (PMID 20230807)
- [Caffeine co-treated with 1-Methyl-4-phenyl-1,2,3,6-tetrahydropyridine] results in increased expression of ATRN mRNA (PMID 20230807)
- Caffeine inhibits the reaction [1-Methyl-4-phenyl-1,2,3,6-tetrahydropyridine results in increased expression of ATRN mRNA] (PMID 20230807)
- [Nicotine co-treated with 1-Methyl-4-phenyl-1,2,3,6-tetrahydropyridine] results in increased expression of ATRN mRNA (PMID 20230807)
- Nicotine inhibits the reaction [1-Methyl-4-phenyl-1,2,3,6-tetrahydropyridine results in increased expression of ATRN mRNA] (PMID 20230807)
- 2,3,5,4'-tetrahydroxystilbene 2-O-glucopyranoside inhibits the reaction [1-Methyl-4-phenyl-1,2,3,6-tetrahydropyridine results in increased expression of BAD protein] (PMID 23911879)
- [Nicotine co-treated with 1-Methyl-4-phenyl-1,2,3,6-tetrahydropyridine] results in decreased expression of BAP1 mRNA (PMID 20230807)
- Nicotine inhibits the reaction [1-Methyl-4-phenyl-1,2,3,6-tetrahydropyridine results in increased expression of BAP1 mRNA] (PMID 20230807)
- amentoflavone inhibits the reaction [1-Methyl-4-phenyl-1,2,3,6-tetrahydropyridine results in increased expression of BAX protein] (PMID 28185818)
- benserazide, levodopa drug combination inhibits the reaction [1-Methyl-4-phenyl-1,2,3,6-tetrahydropyridine results in increased expression of BAX protein] (PMID 28185818)
- geraniol inhibits the reaction [[Probenecid co-treated with 1-Methyl-4-phenyl-1,2,3,6-tetrahydropyridine] results in increased expression of BAX mRNA] (PMID 24768735)
- geraniol inhibits the reaction [[Probenecid co-treated with 1-Methyl-4-phenyl-1,2,3,6-tetrahydropyridine] results in increased expression of BAX protein] (PMID 24768735)
- ginkgetin inhibits the reaction [1-Methyl-4-phenyl-1,2,3,6-tetrahydropyridine results in increased expression of BAX protein] (PMID 25968939)
- mangiferin inhibits the reaction [1-Methyl-4-phenyl-1,2,3,6-tetrahydropyridine results in increased expression of BAX protein] (PMID 24095822)
- [Probenecid co-treated with 1-Methyl-4-phenyl-1,2,3,6-tetrahydropyridine] results in increased expression of BAX mRNA (PMID 24768735)
- [Probenecid co-treated with 1-Methyl-4-phenyl-1,2,3,6-tetrahydropyridine] results in increased expression of BAX protein (PMID 24768735)
- sophoricoside inhibits the reaction [1-Methyl-4-phenyl-1,2,3,6-tetrahydropyridine results in increased expression of BAX protein] (PMID 37741537)
- 2,3,5,4'-tetrahydroxystilbene 2-O-glucopyranoside inhibits the reaction [1-Methyl-4-phenyl-1,2,3,6-tetrahydropyridine results in decreased expression of BCL2 protein] (PMID 23911879)
- amentoflavone inhibits the reaction [1-Methyl-4-phenyl-1,2,3,6-tetrahydropyridine results in decreased expression of BCL2 protein] (PMID 28185818)
- benserazide, levodopa drug combination inhibits the reaction [1-Methyl-4-phenyl-1,2,3,6-tetrahydropyridine results in decreased expression of BCL2 protein] (PMID 28185818)
- CNB 001 inhibits the reaction [1-Methyl-4-phenyl-1,2,3,6-tetrahydropyridine results in decreased expression of BCL2 protein] (PMID 24995576)
- geraniol inhibits the reaction [[Probenecid co-treated with 1-Methyl-4-phenyl-1,2,3,6-tetrahydropyridine] results in decreased expression of BCL2 mRNA] (PMID 24768735)
- geraniol inhibits the reaction [[Probenecid co-treated with 1-Methyl-4-phenyl-1,2,3,6-tetrahydropyridine] results in decreased expression of BCL2 protein] (PMID 24768735)
- ginkgetin inhibits the reaction [1-Methyl-4-phenyl-1,2,3,6-tetrahydropyridine results in decreased expression of BCL2 protein] (PMID 25968939)
- mangiferin inhibits the reaction [1-Methyl-4-phenyl-1,2,3,6-tetrahydropyridine results in decreased expression of BCL2 protein] (PMID 24095822)
- [Probenecid co-treated with 1-Methyl-4-phenyl-1,2,3,6-tetrahydropyridine] results in decreased expression of BCL2 mRNA (PMID 24768735)
- [Probenecid co-treated with 1-Methyl-4-phenyl-1,2,3,6-tetrahydropyridine] results in decreased expression of BCL2 protein (PMID 24768735)
- sophoricoside inhibits the reaction [1-Methyl-4-phenyl-1,2,3,6-tetrahydropyridine results in decreased expression of BCL2 protein] (PMID 37741537)
- [Nicotine co-treated with 1-Methyl-4-phenyl-1,2,3,6-tetrahydropyridine] results in decreased expression of BCL2L10 mRNA (PMID 20230807)
- Nicotine inhibits the reaction [1-Methyl-4-phenyl-1,2,3,6-tetrahydropyridine results in decreased expression of BCL2L10 mRNA] (PMID 20230807)
- geraniol inhibits the reaction [1-Methyl-4-phenyl-1,2,3,6-tetrahydropyridine results in decreased expression of BDNF mRNA] (PMID 23943375)
- geraniol inhibits the reaction [1-Methyl-4-phenyl-1,2,3,6-tetrahydropyridine results in decreased expression of BDNF protein] (PMID 23943375)
- MIR210 mRNA affects the reaction [1-Methyl-4-phenyl-1,2,3,6-tetrahydropyridine results in decreased expression of BDNF protein] (PMID 29030221)
- salvianolic acid B inhibits the reaction [1-Methyl-4-phenyl-1,2,3,6-tetrahydropyridine results in decreased expression of BDNF protein] (PMID 24991814)
- Telmisartan inhibits the reaction [1-Methyl-4-phenyl-1,2,3,6-tetrahydropyridine results in decreased expression of BDNF mRNA] (PMID 23747572)
- Telmisartan inhibits the reaction [1-Methyl-4-phenyl-1,2,3,6-tetrahydropyridine results in decreased expression of BDNF protein] (PMID 23747572)
- [Caffeine co-treated with 1-Methyl-4-phenyl-1,2,3,6-tetrahydropyridine] results in increased expression of BNIP3 mRNA (PMID 20230807)
- Caffeine inhibits the reaction [1-Methyl-4-phenyl-1,2,3,6-tetrahydropyridine results in increased expression of BNIP3 mRNA] (PMID 20230807)
- [Nicotine co-treated with 1-Methyl-4-phenyl-1,2,3,6-tetrahydropyridine] results in increased expression of BNIP3 mRNA (PMID 20230807)
- Nicotine inhibits the reaction [1-Methyl-4-phenyl-1,2,3,6-tetrahydropyridine results in increased expression of BNIP3 mRNA] (PMID 20230807)
- [Caffeine co-treated with 1-Methyl-4-phenyl-1,2,3,6-tetrahydropyridine] results in increased expression of C1R mRNA (PMID 20230807)
- Caffeine inhibits the reaction [1-Methyl-4-phenyl-1,2,3,6-tetrahydropyridine results in increased expression of C1R mRNA] (PMID 20230807)
- [Nicotine co-treated with 1-Methyl-4-phenyl-1,2,3,6-tetrahydropyridine] results in increased expression of C1R mRNA (PMID 20230807)
- Nicotine inhibits the reaction [1-Methyl-4-phenyl-1,2,3,6-tetrahydropyridine results in increased expression of C1R mRNA] (PMID 20230807)
- Caffeine inhibits the reaction [1-Methyl-4-phenyl-1,2,3,6-tetrahydropyridine results in increased expression of C1S mRNA] (PMID 20230807)
- Nicotine inhibits the reaction [1-Methyl-4-phenyl-1,2,3,6-tetrahydropyridine results in increased expression of C1S mRNA] (PMID 20230807)
- [Caffeine co-treated with 1-Methyl-4-phenyl-1,2,3,6-tetrahydropyridine] results in increased expression of CALM1 mRNA (PMID 20230807)
- Caffeine inhibits the reaction [1-Methyl-4-phenyl-1,2,3,6-tetrahydropyridine results in decreased expression of CALM1 mRNA] (PMID 20230807)
- [Nicotine co-treated with 1-Methyl-4-phenyl-1,2,3,6-tetrahydropyridine] results in decreased expression of CALM1 mRNA (PMID 20230807)
- Nicotine inhibits the reaction [1-Methyl-4-phenyl-1,2,3,6-tetrahydropyridine results in decreased expression of CALM1 mRNA] (PMID 20230807)
- [1-Methyl-4-phenyl-1,2,3,6-tetrahydropyridine co-treated with Probenecid] results in increased expression of CARD10 mRNA (PMID 25406165)
- 1,1-bis(3'-indolyl)-1-(4-chlorophenyl)methane inhibits the reaction [[1-Methyl-4-phenyl-1,2,3,6-tetrahydropyridine co-treated with Probenecid] results in increased expression of CASP1 mRNA] (PMID 25406165)
- [1-Methyl-4-phenyl-1,2,3,6-tetrahydropyridine co-treated with Probenecid] results in increased expression of CASP1 mRNA (PMID 25406165)
- baicalin inhibits the reaction [1-Methyl-4-phenyl-1,2,3,6-tetrahydropyridine results in increased expression of CASP1 protein] (PMID 38016618)
- [Nicotine co-treated with 1-Methyl-4-phenyl-1,2,3,6-tetrahydropyridine] results in increased expression of CASP12 mRNA (PMID 20230807)
- Nicotine inhibits the reaction [1-Methyl-4-phenyl-1,2,3,6-tetrahydropyridine results in increased expression of CASP12 mRNA] (PMID 20230807)
- 1-Methyl-4-phenyl-1,2,3,6-tetrahydropyridine results in increased cleavage of and results in increased activity of CASP3 protein (PMID 23911879)
- 2,3,5,4'-tetrahydroxystilbene 2-O-glucopyranoside inhibits the reaction [1-Methyl-4-phenyl-1,2,3,6-tetrahydropyridine results in increased cleavage of and results in increased activity of CASP3 protein] (PMID 23911879)
- 6,7-dihydroxyflavone inhibits the reaction [1-Methyl-4-phenyl-1,2,3,6-tetrahydropyridine results in increased activity of CASP3 protein] (PMID 20133810)
- [Nicotine co-treated with Polylactic Acid-Polyglycolic Acid Copolymer] inhibits the reaction [1-Methyl-4-phenyl-1,2,3,6-tetrahydropyridine results in increased expression of CASP3 protein] (PMID 23933227)
- Nicotine inhibits the reaction [1-Methyl-4-phenyl-1,2,3,6-tetrahydropyridine results in increased expression of CASP3 protein] (PMID 23933227)
- 1-Methyl-4-phenyl-1,2,3,6-tetrahydropyridine results in increased cleavage of and results in increased activity of CASP9 protein (PMID 23911879)
- 2,3,5,4'-tetrahydroxystilbene 2-O-glucopyranoside inhibits the reaction [1-Methyl-4-phenyl-1,2,3,6-tetrahydropyridine results in increased cleavage of and results in increased activity of CASP9 protein] (PMID 23911879)
- [Caffeine co-treated with 1-Methyl-4-phenyl-1,2,3,6-tetrahydropyridine] results in increased expression of CASP9 mRNA (PMID 20230807)
- Caffeine inhibits the reaction [1-Methyl-4-phenyl-1,2,3,6-tetrahydropyridine results in increased expression of CASP9 mRNA] (PMID 20230807)
- geraniol inhibits the reaction [[Probenecid co-treated with 1-Methyl-4-phenyl-1,2,3,6-tetrahydropyridine] results in increased expression of CASP9 mRNA] (PMID 24768735)
- geraniol inhibits the reaction [[Probenecid co-treated with 1-Methyl-4-phenyl-1,2,3,6-tetrahydropyridine] results in increased expression of CASP9 protein] (PMID 24768735)
- [Nicotine co-treated with 1-Methyl-4-phenyl-1,2,3,6-tetrahydropyridine] results in decreased expression of CASP9 mRNA (PMID 20230807)
- Nicotine inhibits the reaction [1-Methyl-4-phenyl-1,2,3,6-tetrahydropyridine results in increased expression of CASP9 mRNA] (PMID 20230807)
- [Probenecid co-treated with 1-Methyl-4-phenyl-1,2,3,6-tetrahydropyridine] results in increased expression of CASP9 mRNA (PMID 24768735)
- [Probenecid co-treated with 1-Methyl-4-phenyl-1,2,3,6-tetrahydropyridine] results in increased expression of CASP9 protein (PMID 24768735)
- 1,2-Dihydroxybenzene-3,5-Disulfonic Acid Disodium Salt inhibits the reaction [1-Methyl-4-phenyl-1,2,3,6-tetrahydropyridine results in decreased expression of CAT protein] (PMID 33368846)
- geraniol inhibits the reaction [[Probenecid co-treated with 1-Methyl-4-phenyl-1,2,3,6-tetrahydropyridine] results in increased activity of CAT protein] (PMID 24768735)
- Levodopa inhibits the reaction [1-Methyl-4-phenyl-1,2,3,6-tetrahydropyridine results in decreased expression of CAT protein] (PMID 33368846)
- [Probenecid co-treated with 1-Methyl-4-phenyl-1,2,3,6-tetrahydropyridine] results in increased activity of CAT protein (PMID 24768735)
- [Caffeine co-treated with 1-Methyl-4-phenyl-1,2,3,6-tetrahydropyridine] results in decreased expression of CBX5 mRNA (PMID 20230807)
- Caffeine inhibits the reaction [1-Methyl-4-phenyl-1,2,3,6-tetrahydropyridine results in increased expression of CBX5 mRNA] (PMID 20230807)
- [Nicotine co-treated with 1-Methyl-4-phenyl-1,2,3,6-tetrahydropyridine] results in increased expression of CBX5 mRNA (PMID 20230807)
- Nicotine inhibits the reaction [1-Methyl-4-phenyl-1,2,3,6-tetrahydropyridine results in increased expression of CBX5 mRNA] (PMID 20230807)
- 1,1-bis(3'-indolyl)-1-(4-chlorophenyl)methane inhibits the reaction [[1-Methyl-4-phenyl-1,2,3,6-tetrahydropyridine co-treated with Probenecid] results in increased expression of CCL2 mRNA] (PMID 25406165)
- [1-Methyl-4-phenyl-1,2,3,6-tetrahydropyridine co-treated with Probenecid] results in increased expression of CCL2 mRNA (PMID 25406165)
- 2-cyano-3,12-dioxooleana-1,9(11)-dien-28-oic acid ethyl amide inhibits the reaction [1-Methyl-4-phenyl-1,2,3,6-tetrahydropyridine results in increased expression of CCL2 mRNA] (PMID 22746536)
- (2-cyano-3,12-dioxooleana-1,9-dien-28-oic acid) trifluoroethylamide inhibits the reaction [1-Methyl-4-phenyl-1,2,3,6-tetrahydropyridine results in increased expression of CCL2 mRNA] (PMID 22746536)
- Dimethyl Fumarate inhibits the reaction [1-Methyl-4-phenyl-1,2,3,6-tetrahydropyridine results in increased expression of CCL2 mRNA] (PMID 27277809)
- TGM2 protein affects the reaction [1-Methyl-4-phenyl-1,2,3,6-tetrahydropyridine results in increased expression of CCL2 protein] (PMID 30195017)
- [Nicotine co-treated with 1-Methyl-4-phenyl-1,2,3,6-tetrahydropyridine] results in decreased expression of CCNB1 mRNA (PMID 20230807)
- Nicotine inhibits the reaction [1-Methyl-4-phenyl-1,2,3,6-tetrahydropyridine results in increased expression of CCNB1 mRNA] (PMID 20230807)
- [Nicotine co-treated with 1-Methyl-4-phenyl-1,2,3,6-tetrahydropyridine] results in decreased expression of CCND2 mRNA (PMID 20230807)
- Nicotine inhibits the reaction [1-Methyl-4-phenyl-1,2,3,6-tetrahydropyridine results in increased expression of CCND2 mRNA] (PMID 20230807)
- [Caffeine co-treated with 1-Methyl-4-phenyl-1,2,3,6-tetrahydropyridine] results in increased expression of CCNF mRNA (PMID 20230807)
- Caffeine inhibits the reaction [1-Methyl-4-phenyl-1,2,3,6-tetrahydropyridine results in increased expression of CCNF mRNA] (PMID 20230807)
- [Caffeine co-treated with 1-Methyl-4-phenyl-1,2,3,6-tetrahydropyridine] results in decreased expression of CCNL2 mRNA (PMID 20230807)
- Caffeine inhibits the reaction [1-Methyl-4-phenyl-1,2,3,6-tetrahydropyridine results in increased expression of CCNL2 mRNA] (PMID 20230807)
- [Nicotine co-treated with 1-Methyl-4-phenyl-1,2,3,6-tetrahydropyridine] results in decreased expression of CCNL2 mRNA (PMID 20230807)
- Nicotine inhibits the reaction [1-Methyl-4-phenyl-1,2,3,6-tetrahydropyridine results in increased expression of CCNL2 mRNA] (PMID 20230807)
